# yybP-ykoY regulon

Organism: Ralstonia eutropha JMP134
Source: RegPrecise 3
Regulator type: RNA regulatory element
Size: 1 genes in 1 operons
Method: comparative genomics reconstruction; positions are relative to the first gene's start codon

Regulated operons:
- ykoY. Element: GCGTCCCTTCAAAGG... at -231 (score 68.8). Genes: ykoY (Reut_A0916): Membrane protein TerC, possibly involved in tellurium resistance.

Regulator family: RF00080
Regulog: yybP-ykoY - Ralstonia
